The Uncharacterized Protein from Unculturable Bacteria-8 (UPUB8) Family (TC 9.B.256)
============================================================

Transporter Classification Database family. Class 9: Incompletely Characterized Transport Systems; subclass 9.B: Putative transport proteins.

The Uncharacterized Protein from Unculturable Bacteria-8 (UPUB8) Family

The small UPUB8 family includes only a few members, all from unculturable bacteria. They are small proteins of about 140 aas with 4 or 5 TMSs.